tgfbeta_receptor
Organism: Homo sapiens
Source: CellPhoneDB, receptor class

Members (5):
ACVRL1, BMPR1B, BMPR2, TGFBR1, TGFBR2